# Targets of JHD2

Organism: Saccharomyces cerevisiae S288C
Source: Saccharomyces Genome Database

Repressed targets (4):
- FYV5 (YCL058C), Fyv5p
- ADF1 (YCL058W-A), Adf1p
- SER3 (YER081W), phosphoglycerate dehydrogenase SER3: cellular response to amino acid starvation
- YFR057W, uncharacterized protein

Targets with no stated sign (1):
- MOT2 (YER068W), CCR4-NOT core ubiquitin-protein ligase subunit MOT2

Regulator gene: YJR119C, histone demethylase
